A drug

Properties:
  Formula: C22H25N3O4S
  Exact mass: 427.1566
  Mol weight: 427.52

Efficacy:
  Antiarrhythmic, Cardiac depressant, Sodium channel blocker

Targets:
  SCN5A

Pathways of the targets:
  Adrenergic signaling in cardiomyocytes (hsa04261)

Interactions:
  CYP induction: CYP1A2

Class:
  Cardiovascular agent
  DG01653  Antiarrhythmics
  Metabolizing enzyme inducer
  DG01637  CYP1A2 inducer

The drug described above: Moricizine (USAN)
KEGG drug D05077
Also called: Moracizine (INN)

Classification:
  Anatomical Therapeutic Chemical (ATC) classification > C CARDIOVASCULAR SYSTEM > C01 CARDIAC THERAPY > C01B ANTIARRHYTHMICS, CLASS I AND III > C01BG Other antiarrhythmics, class I and III > C01BG01 Moracizine
  Drug groups > Cardiovascular agent > DG01653  Antiarrhythmics > DG00208  Moracizine
  Drug groups > Metabolizing enzyme inducer > DG01637  CYP1A2 inducer > DG00208  Moracizine
  Target-based classification of drugs > Ion channels > Voltage-gated ion channels > Sodium channels > SCN5A
  Drug metabolizing enzymes and transporters [br08309.html] > Drug metabolizing enzymes

Comment:
  Phenothiazine derivative
  Same as: C07743
  ATC code: C01BG01
  Chemical structure group: DG00208

Cross-references:
  CAS: 31883-05-3
  PubChem: 47206804
  ChEBI: 6997
  LigandBox: D05077
  NIKKAJI: J19.957E
